Pathway: chlorophyll biosynthesis (light-independent)
Organism: Gracilaria tenuistipitata var. liui (Red alga)

Class: Porphyrin-containing compound metabolism

Member: Magnesium-protoporphyrin IX monomethyl ester [oxidative] cyclase, gene acsF (Grc000113), UniProt Q6B8U1, EC 1.14.13.81
  Mg-protoporphyrin IX 13-monomethyl ester + 3 NADPH + 3 O2 + 2 H(+) = 3,8-divinyl protochlorophyllide a + 3 NADP(+) + 5 H2O [RHEA:33235]
  Cofactors: Fe cation
  Location: Plastid, chloroplast
  Function: Catalyzes the formation of the isocyclic ring in chlorophyll biosynthesis. Mediates the cyclase reaction, which results in the formation of divinylprotochlorophyllide (Pchlide) characteristic of all chlorophylls from magnesium-protoporphyrin IX 13-monomethyl ester (MgPMME).
  Evidence for the pathway: by sequence model
